MNXR164611: limonene dehydrogenase

Reaction: (4S)-limonene (MNXM1372148) + Acceptor (MNXM8975) + H2O (WATER) = a reduced two electron carrier (MNXM36) + (4S)-perillyl alcohol (MNXM731537)
Not balanced or not checked.
Compounds:
- (4S)-limonene (MNXM1372148; chebi:15383), C10H16, charge 0, SMILES C=C(C)[C@@H]1CC=C(C)CC1
- Acceptor (MNXM8975; keggC:C00028)
- H2O (WATER; mnx:WATER), H2O, charge 0, SMILES [H]O[H]
- a reduced two electron carrier (MNXM36; metacycM:Donor-H2), H4*, charge 0, SMILES [H][*]([H])([H])[H]
- (4S)-perillyl alcohol (MNXM731537; chebi:10782), C10H16O, charge 0, SMILES C=C(C)[C@@H]1CC=C(CO)CC1
EC numbers: 1.17.99.8 (limonene dehydrogenase)

The same reaction in each source database:
- MetaCyc RXN-20138: (4S)-limonene + H2O + an oxidized electron carrier => (S)-perillyl alcohol + a reduced two electron carrier
